MIR200A (Homo sapiens): relations recorded in Comparative Toxicogenomics Database
Gene-to-gene relations here were derived automatically, often by joining two papers through a shared chemical. They need not mean that one gene acts on the other.

MIR200A controls expression of CASP3 [PMID 32016794]; CXCL14 [PMID 33069761].
MIR200A has its state changed by DICER1 [PMID 25351418].
MIR200A is affected by 17beta-estradiol [PMID 33419253]; 17beta-hydroxy-5alpha-androstan-3-one [PMID 23052036]; Arsenic [PMID 25586904]; Carbon [PMID 26068961]; Licochalcone B [PMID 33647349]; Silver [PMID 26551752]; Zinc deficiency [PMID 22171008, 22689922]; arsenite(3-) [PMID 22728250]; bisphenol A [PMID 33419253]; boric acid [PMID 34175401]; chromium(6+) [PMID 35101437]; dehydroepiandrosterone [PMID 25969534]; dioxygen [PMID 25351418]; fenhexamid [PMID 23052036]; fludioxonil [PMID 23052036]; rifampicin [PMID 24552687]; sodium arsenite [PMID 21292642, 27054085, 34032870]; wortmannin [PMID 25969534]; zearalenone [PMID 33419253].